Curated chemical-gene interactions, Comparative Toxicogenomics Database
Organism: Sus scrofa

Interactions in context:
- the compound inhibits the reaction [SLCO1A2 protein results in increased uptake of estrone sulfate] (PMID 31287969)
- daidzein inhibits the reaction [SLCO1A2 protein results in increased uptake of the compound] (PMID 31287969)
- epigallocatechin gallate inhibits the reaction [SLCO1A2 protein results in increased uptake of the compound] (PMID 31287969)
- Genistein inhibits the reaction [SLCO1A2 protein results in increased uptake of the compound] (PMID 31287969)
- naringin inhibits the reaction [SLCO1A2 protein results in increased uptake of the compound] (PMID 31287969)
- Oxytetracycline inhibits the reaction [SLCO1A2 protein results in increased uptake of the compound] (PMID 31287969)
- SLCO1A2 protein results in increased uptake of the compound (PMID 31287969)

Compound: Chlortetracycline (MeSH D002751)
